LRRC37A5P (Homo sapiens): relations recorded in Comparative Toxicogenomics Database

LRRC37A5P is affected by S-(1,2-dichlorovinyl)-L-cysteine [PMID 35811015]; methotrexate [PMID 24449571].